Proteostasis Perturbations and Their Roles in Causing Sterile Inflammation and Autoinflammatory Diseases
Proteostasis Perturbations and Their Roles in Causing Sterile Inflammation and Autoinflammatory Diseases. Jonas Johannes Papendorf, et al. Cells. 2022 May;11(9):1422. PMC9103147, F3

Molecular pathogenesis of ribosomopathies and their potential inflammatory consequences. The failure of mutant ribosomal proteins of the small 40S (RPS) and/or large 60S (RPL) ribosomal subunits to assemble into ribosomes induces the nucleolar stress response leading to p53 stabilization via persistent inactivation of the MDM2 E3 ubiquitin ligase. This, in turn, results in genome instability and subsequent leakage of double-stranded (ds)DNA into the cytosol. Cytoplasmic dsDNA is then sensed by the cyclic GMP-AMP synthase (cGAS) which promotes a type I IFN response via the STING/IRF3 signaling pathway, as indicated. The recruitment of cGAS in the cytosol is itself facilitated by defective and collided ribosomes.

Automatic matches of the figure's words to Homo sapiens gene names (unchecked): MDM2, CGAS, CGA, IRF3
